Text mining of the figure suggests these Homo sapiens genes: TGFA, SHE, SON, CA1

Caption: ERBB signaling pathway analysis. (a) Summation of the RNA-Seq and proteomic values for genes present in the ERBB signaling pathway from KEGG. Red circle: RNA-Seq ≥1 cutoff value. (The red box means the RPKM value is higher than the cut off. The red color is selected only for better clarity. Note this is a different format for visual clarity as the red circles provid best contrast with the green boxes used in the KEGG figures.) Blue cross = RNA-Seq <1. Blue star = proteomics spectral count value >0. Yellow box = proteomics spectral count value >3 only in ERBB2+ tumor sample. (b) Simplified ERBB signaling pathway that lists only the subpathways with a high number of protein observations (ERBB2+ vs ERBB2− patient samples). All genes illustrated have RPKM value >1, green box: spectral counts ≥1; the red star: higher spectral counts in ERBB2+ set (also spectral counts in tumor is higher than control). Note that color is selected only for visual clarity.
Paper: Integrated Proteomic and Genomic Analysis of Gastric Cancer Patient Tissues. Julia Fangfei Yan, et al. J Proteome Res. ;14(12):4995-5006. PMC5706558, Figure 7
Pathway figure: ERBB signaling pathway analysis
